EC 1.2.7.1: pyruvate synthase (BRENDA) (part 3 of 4)

Localisation:
- chloroplast; Chlamydomonas reinhardtii [van Lis 2013]
- cytosol (about 1% of activity detected in cytosol); Trichomonas vaginalis [Meza-Cervantez 2011]
- hydrogenosome (80% of activity detected in hydrogenosome); Trichomonas vaginalis [Meza-Cervantez 2011]
- membrane; Giardia intestinalis [Emelyanov 2011]
- membrane (about 4% of activity detected in membrane); Trichomonas vaginalis [Meza-Cervantez 2011]

Source tissue:
- culture condition:H2/sulfate-grown cell; Archaeoglobus fulgidus, Archaeoglobus lithotrophicus, Archaeoglobus profundus [Vornolt 1995]
- culture condition:starch-grown cell; Archaeoglobus fulgidus [Labes 2001]
- trophozoite; Giardia intestinalis, Trichomonas vaginalis [Emelyanov 2011, Song 2016]

Subunits:
- alphabetagammadelta structure, 1 * 48000 (subunit PorA) + 1 * 30000 (subunit PorB) + 1 * 25000 (subunit PorC) + 1 * 15000 (subunit PorD), SDS-PAGE; Methanosarcina barkeri [Bock 1996b]
- subunits PorA, PorB, PorG, and PorE are similar to the alpha, beta, gamma, and delta subunits of the four subunit-type 2-oxoacid oxidoreductases, respectively, and have conserved specific motifs. PorD has no specific motifs but is essential for the expression of the active enzyme. For recombinant enzyme, maximal activity is obtained when all five of the genes, porEDABG, are expressed. In the absence of porD, no active enzyme is produced; Hydrogenobacter thermophilus [Ikeda 2006]
- the enzyme is composed of two catalytic units of molecular mass 120000 Da. Each unit consists of four subunits, alpha/beta/gamma/delta, with masses of approximately 44000 Da, 36000 Da, 20000 Da, and 12000 Da, respectively, and contains at least two [4Fe-4S] clusters. The recombinantly expressed and reconstituted delta subunit is monomeric with a mass of 11879 Da; Pyrococcus furiosus [Menon 1998]
- the low molecular weight enzyme contains five polypeptides: 47000 Da (alpha), 33000 Da (beta), 25000 (gamma) and 13000 Da (gamma). The subunit stoichiometry for the alpha:beta:gamma:delta subunits is 1:1.08:0.90:1.32. In addition it contains a fifth polypeptide (21500 Da); Methanococcus maripaludis [Lin 2003]
- x * 120000, SDS-PAGE; Trichomonas vaginalis [Song 2016]
- x * 120000, pyruvate : ferredoxin oxidoreductase A, SDS-PAGE; Trichomonas vaginalis [Meza-Cervantez 2011]
- x * 130000, calculated from sequence, x * 128000, SDS-PAGE; Desulfocurvibacter africanus [Witt 2019]
- x * 140000, SDS-PAGE; Giardia intestinalis [Emelyanov 2011]
- x * 144000, SDS-PAGE; Chlamydomonas reinhardtii [Noth 2013]
- x * 48000 + x * 30000 + x * 25000 + x * 15000, SDS-PAGE; Methanosarcina barkeri [Bock 1996a]
- decamer (2 * 21300, subunit PorG, 2 * 44300, subunit PorA, 2 * 32300, subunit PoB, 2 * 26100, subunit PorG, 2 * 8900, subunit PorE, calculated and SDS-PAGE); Hydrogenobacter thermophilus [Ikeda 2006]
- dimer (2 * 130000, SDS-PAGE); Thermoanaerobacter kivui [Katsyv 2021]
- heterodimer (1 * 71639 + 1 * 34936, calculated from sequence, enzyme Ape2126/2128); Aeropyrum pernix [Nishizawa 2005]
- heterodimer (1 * 72000 + 1 * 35000, SDS-PAGE, enzyme Ape2126/2128); Aeropyrum pernix [Nishizawa 2005]
- homodimer (2 * 120000, SDS-PAGE); Citrobacter sp. [Takenaka 2017]
- homodimer (2 * 130000, SDS-PAGE); Chlamydomonas reinhardtii [van Lis 2013]
- multimer (x * 43000, plus x * 34000, plus x * 23000, plus x * 13000, SDS-PAGE); Thermotoga maritima [Blamey 1994]
- octamer (2 * 12000 + 2 * 26000 + 2 * 35000 + 2 * 46000, SDS-PAGE); Thermococcus guaymasensis [Eram 2014]
- octamer (dimer of heterotetramers (alphabetagammadelta)2, 2 * 44000, alpha-subunit, 2 * 36000, beta-subunit, 2 * 20000, gamma subunit, 2 * 12000, delta-subunit, SDS-PAGE); Thermococcus kodakarensis [Nisa 2020]
- tetramer (1 * 45000 + 1 * 33000 + 1 * 25000 + 1 * 13000, SDS-PAGE); Archaeoglobus fulgidus [Kunow 1995]
- tetramer (1 * 45000 plus 1 * 35000 plus 1 * 22000 plus 1 * 14000, SDS-PAGE); Pseudothermotoga hypogea [Eram 2015]
- tetramer (1 * 46000 + 1 * 31500 + 1 * 29000 + 1 * 24500, SDS-PAGE); Hydrogenobacter thermophilus [Yoon 1997]
- tetramer (1 * 46000 + 1 * 35000 + 1 * 23000 + 1 * 13000, SDS-PAGE); Thermotoga maritima [Eram 2015]
- trimer (1 * 45000 + 1 * 31000 + 1 * 24000, SDS-PAGE); Pyrococcus furiosus [Blamey 1993]

Molecular weight:
- 100000 Da (electrophoresis on non-denaturing gels); Pyrococcus furiosus [Blamey 1993]
- 110000 Da (gel filtration, enzyme Ape2126/2128); Aeropyrum pernix [Nishizawa 2005]
- 12000 Da (2 * 12000 + 2 * 26000 + 2 * 35000 + 2 * 46000, SDS-PAGE); Thermococcus guaymasensis [Eram 2014]
- 120000 Da (2 * 120000, SDS-PAGE); Citrobacter sp. [Takenaka 2017]
- 120000 Da (gel filtration); Archaeoglobus fulgidus [Kunow 1995]
- 120000 Da (x * 120000, SDS-PAGE); Trichomonas vaginalis [Song 2016]
- 120000 Da (x * 120000, pyruvate : ferredoxin oxidoreductase A, SDS-PAGE); Trichomonas vaginalis [Meza-Cervantez 2011]
- 125000 Da (polyacrylamide gradient gel electrophoresis); Archaeoglobus fulgidus [Kunow 1995]
- 13000 Da (1 * 45000 + 1 * 33000 + 1 * 25000 + 1 * 13000, SDS-PAGE); Archaeoglobus fulgidus [Kunow 1995]
- 13000 Da (1 * 46000 + 1 * 35000 + 1 * 23000 + 1 * 13000, SDS-PAGE); Thermotoga maritima [Eram 2015]
- 13000 Da (x * 43000, plus x * 34000, plus x * 23000, plus x * 13000, SDS-PAGE); Thermotoga maritima [Blamey 1994]
- 130000 Da (2 * 130000, SDS-PAGE); Chlamydomonas reinhardtii [van Lis 2013]
- 130000 Da (gel filtration); Methanosarcina barkeri [Bock 1996a, Bock 1996b]
- 135000 Da (gel filtration); Hydrogenobacter thermophilus [Yoon 1997]
- 14000 Da (1 * 45000 plus 1 * 35000 plus 1 * 22000 plus 1 * 14000, SDS-PAGE); Pseudothermotoga hypogea [Eram 2015]
- 140000 Da (x * 140000, SDS-PAGE); Giardia intestinalis [Emelyanov 2011]
- 144000 Da (x * 144000, SDS-PAGE); Chlamydomonas reinhardtii [Noth 2013]
- 15000 Da (x * 48000 + x * 30000 + x * 25000 + x * 15000, SDS-PAGE); Methanosarcina barkeri [Bock 1996a]
- 155000 Da (gel fitlration); Thermotoga maritima [Blamey 1994]
- 156000 Da (gel filtration); Thermotoga maritima [Eram 2015]
- 157000 Da (gel filtration); Pseudothermotoga hypogea [Eram 2015]
- 190000 Da; Methanococcus maripaludis [Lin 2003]
- 21300 Da (2 * 21300, subunit PorG, 2 * 44300, subunit PorA, 2 * 32300, subunit PoB, 2 * 26100, subunit PorG, 2 * 8900, subunit PorE, calculated and SDS-PAGE); Hydrogenobacter thermophilus [Ikeda 2006]
- 22000 Da (1 * 45000 plus 1 * 35000 plus 1 * 22000 plus 1 * 14000, SDS-PAGE); Pseudothermotoga hypogea [Eram 2015]
- 23000 Da (1 * 46000 + 1 * 35000 + 1 * 23000 + 1 * 13000, SDS-PAGE); Thermotoga maritima [Eram 2015]
- 23000 Da (x * 43000, plus x * 34000, plus x * 23000, plus x * 13000, SDS-PAGE); Thermotoga maritima [Blamey 1994]
- 235000 Da (recombinant enzyme, native PAGE); Chlamydomonas reinhardtii [van Lis 2013]
- 24000 Da (1 * 45000 + 1 * 31000 + 1 * 24000, SDS-PAGE); Pyrococcus furiosus [Blamey 1993]
- 240000 Da (gel filtration); Citrobacter sp., Thermococcus kodakarensis [Takenaka 2017, Nisa 2020]
- 24500 Da (1 * 46000 + 1 * 31500 + 1 * 29000 + 1 * 24500, SDS-PAGE); Hydrogenobacter thermophilus [Yoon 1997]
- 245000 Da (gel filtration); Thermoanaerobacter kivui [Katsyv 2021]
- 25000 Da (1 * 45000 + 1 * 33000 + 1 * 25000 + 1 * 13000, SDS-PAGE); Archaeoglobus fulgidus [Kunow 1995]
- 25000 Da (x * 48000 + x * 30000 + x * 25000 + x * 15000, SDS-PAGE); Methanosarcina barkeri [Bock 1996a]
- 258000 Da (gel filtration); Thermococcus guaymasensis [Eram 2014]
- 26000 Da (2 * 12000 + 2 * 26000 + 2 * 35000 + 2 * 46000, SDS-PAGE); Thermococcus guaymasensis [Eram 2014]
- 26100 Da (2 * 21300, subunit PorG, 2 * 44300, subunit PorA, 2 * 32300, subunit PoB, 2 * 26100, subunit PorG, 2 * 8900, subunit PorE, calculated and SDS-PAGE); Hydrogenobacter thermophilus [Ikeda 2006]
- 265000 Da (gel filtration); Hydrogenobacter thermophilus [Ikeda 2006]
- 280000 Da (dimer, non-denaturing gradient gel in absence of reducing agent); Giardia intestinalis [Townson 1996]
- 29000 Da (1 * 46000 + 1 * 31500 + 1 * 29000 + 1 * 24500, SDS-PAGE); Hydrogenobacter thermophilus [Yoon 1997]
- 30000 Da (x * 48000 + x * 30000 + x * 25000 + x * 15000, SDS-PAGE); Methanosarcina barkeri [Bock 1996a]
- 31000 Da (1 * 45000 + 1 * 31000 + 1 * 24000, SDS-PAGE); Pyrococcus furiosus [Blamey 1993]
- 31500 Da (1 * 46000 + 1 * 31500 + 1 * 29000 + 1 * 24500, SDS-PAGE); Hydrogenobacter thermophilus [Yoon 1997]
- 32300 Da (2 * 21300, subunit PorG, 2 * 44300, subunit PorA, 2 * 32300, subunit PoB, 2 * 26100, subunit PorG, 2 * 8900, subunit PorE, calculated and SDS-PAGE); Hydrogenobacter thermophilus [Ikeda 2006]
- 33000 Da (1 * 45000 + 1 * 33000 + 1 * 25000 + 1 * 13000, SDS-PAGE); Archaeoglobus fulgidus [Kunow 1995]
- 34000 Da (x * 43000, plus x * 34000, plus x * 23000, plus x * 13000, SDS-PAGE); Thermotoga maritima [Blamey 1994]
- 34936 Da (1 * 71639 + 1 * 34936, calculated from sequence, enzyme Ape2126/2128); Aeropyrum pernix [Nishizawa 2005]
- 35000 Da (1 * 45000 plus 1 * 35000 plus 1 * 22000 plus 1 * 14000, SDS-PAGE); Pseudothermotoga hypogea [Eram 2015]
- 35000 Da (1 * 46000 + 1 * 35000 + 1 * 23000 + 1 * 13000, SDS-PAGE); Thermotoga maritima [Eram 2015]
- 35000 Da (1 * 72000 + 1 * 35000, SDS-PAGE, enzyme Ape2126/2128); Aeropyrum pernix [Nishizawa 2005]
- 35000 Da (2 * 12000 + 2 * 26000 + 2 * 35000 + 2 * 46000, SDS-PAGE); Thermococcus guaymasensis [Eram 2014]
- 43000 Da (x * 43000, plus x * 34000, plus x * 23000, plus x * 13000, SDS-PAGE); Thermotoga maritima [Blamey 1994]
- 44300 Da (2 * 21300, subunit PorG, 2 * 44300, subunit PorA, 2 * 32300, subunit PoB, 2 * 26100, subunit PorG, 2 * 8900, subunit PorE, calculated and SDS-PAGE); Hydrogenobacter thermophilus [Ikeda 2006]
- 45000 Da (1 * 45000 + 1 * 31000 + 1 * 24000, SDS-PAGE); Pyrococcus furiosus [Blamey 1993]
- 45000 Da (1 * 45000 + 1 * 33000 + 1 * 25000 + 1 * 13000, SDS-PAGE); Archaeoglobus fulgidus [Kunow 1995]
- 45000 Da (1 * 45000 plus 1 * 35000 plus 1 * 22000 plus 1 * 14000, SDS-PAGE); Pseudothermotoga hypogea [Eram 2015]
- 46000 Da (1 * 46000 + 1 * 31500 + 1 * 29000 + 1 * 24500, SDS-PAGE); Hydrogenobacter thermophilus [Yoon 1997]
- 46000 Da (1 * 46000 + 1 * 35000 + 1 * 23000 + 1 * 13000, SDS-PAGE); Thermotoga maritima [Eram 2015]
- 46000 Da (2 * 12000 + 2 * 26000 + 2 * 35000 + 2 * 46000, SDS-PAGE); Thermococcus guaymasensis [Eram 2014]
- 48000 Da (x * 48000 + x * 30000 + x * 25000 + x * 15000, SDS-PAGE); Methanosarcina barkeri [Bock 1996a]
- 545000 Da (tetramer, non-denaturing gradient gel in absence of reducing agent); Giardia intestinalis [Townson 1996]
- 71639 Da (1 * 71639 + 1 * 34936, calculated from sequence, enzyme Ape2126/2128); Aeropyrum pernix [Nishizawa 2005]
- 72000 Da (1 * 72000 + 1 * 35000, SDS-PAGE, enzyme Ape2126/2128); Aeropyrum pernix [Nishizawa 2005]
- 8900 Da (2 * 21300, subunit PorG, 2 * 44300, subunit PorA, 2 * 32300, subunit PoB, 2 * 26100, subunit PorG, 2 * 8900, subunit PorE, calculated and SDS-PAGE); Hydrogenobacter thermophilus [Ikeda 2006]

pH optimum:
- 7; Methanosarcina barkeri, Citrobacter sp. [Bock 1996a, Takenaka 2017, Bock 1996b]
- 7-7.5 (recombinant enzyme, in 25 mM potassium phosphate); Chlamydomonas reinhardtii [van Lis 2013]
- 7.3 (at 37 °C, maximal activity is obtained at pH 7.3); Methanococcus maripaludis [Lin 2003]
- 7.5; Thermoanaerobacter kivui [Katsyv 2021]
- 7.5 (assay at); Archaeoglobus fulgidus, Archaeoglobus lithotrophicus, Archaeoglobus profundus [Kunow 1995, Vornolt 1995]
- 7.6-7.8; Hydrogenobacter thermophilus [Yoon 1997]
- 8; Pyrococcus furiosus [Ma 1997]
- 8 (enzyme Ape2126/2128); Aeropyrum pernix [Nishizawa 2005]
- 8.4 (both pyruvate decarboxylase and pyruvate ferredoxin oxidoreductase activity); Thermotoga maritima, Pseudothermotoga hypogea [Eram 2015]
- 8.5; Desulfovibrio piger, Desulfomicrobium sp. [Kushkevych 2015]
- 8.6 (assay at); Methanococcus maripaludis [Lin 2003]
- 9; Desulfocurvibacter africanus [Witt 2019]
- 9.5; Thermococcus guaymasensis [Eram 2014]

pH range:
- 5.5-8.5 (pH 5.5: about 60% of maximal activity, pH 8.5: about 35% of maximal activity); Pyrococcus furiosus [Ma 1997]
- 6 (20% residual activity); Thermoanaerobacter kivui [Katsyv 2021]
- 6-10 (pH 6.0: about 45% of maximal activity, pH 10.0: about 60% of maximal activity, enzyme Ape2126/2128); Aeropyrum pernix [Nishizawa 2005]
- 6-8 (the enzyme retains more than 70% of the initial activity at pH 6.0-8.0, even after 30 min incubation); Citrobacter sp. [Takenaka 2017]
- 8 (20% residual activity); Thermoanaerobacter kivui [Katsyv 2021]

Temperature optimum:
- 100 °C; Pyrococcus furiosus [Smith 1994]
- 105 °C (enzyme Ape2126/2128); Aeropyrum pernix [Nishizawa 2005]
- 30 °C; Citrobacter sp. [Takenaka 2017]
- 35 °C; Desulfovibrio piger, Desulfomicrobium sp. [Kushkevych 2015]
- 37 °C (assay at); Methanococcus maripaludis, Methanosarcina barkeri [Lin 2003, Bock 1996b]
- 44 °C; Chlamydomonas reinhardtii [van Lis 2013]
- 50 °C (assay at); Archaeoglobus fulgidus [Labes 2001]
- 50-55 °C; Desulfocurvibacter africanus [Witt 2019]
- 59 °C; Methanosarcina barkeri [Bock 1996a, Bock 1996b]
- 60 °C (at pH 7.3, the temperature optimum is 60°C); Methanococcus maripaludis [Lin 2003]
- 65 °C (assay at); Archaeoglobus fulgidus, Archaeoglobus lithotrophicus, Archaeoglobus profundus [Kunow 1995, Vornolt 1995]
- 66 °C; Thermoanaerobacter kivui [Katsyv 2021]
- 80 °C; Thermotoga maritima [Smith 1994]
- 80 °C (assay at); Aeropyrum pernix [Nishizawa 2005]
- 80 °C (pyruvate decarboxylase activity); Pseudothermotoga hypogea [Eram 2015]
- 80-85 °C; Hydrogenobacter thermophilus [Yoon 1997]
- 90 °C; Pyrococcus furiosus, Thermotoga maritima [Ma 1997, Blamey 1994, Eram 2015]
- 90 °C (above); Archaeoglobus fulgidus [Kunow 1995]
- 90 °C (pyruvate ferredoxin oxidoreductase activity); Pseudothermotoga hypogea [Eram 2015]
- 95 °C; Thermococcus kodakarensis [Nisa 2020]
- 95 °C (above); Thermococcus guaymasensis [Eram 2014]

Temperature range:
- 25 °C (inactive); Thermotoga maritima, Pyrococcus furiosus [Smith 1994]
- 30-50 °C (the enzyme retains more than 60% of the initial activity 30-50°C, even after 30 min incubation); Citrobacter sp. [Takenaka 2017]
- 37-60 °C (the activity detected at 60°C is five times the activity detected at 37°C); Methanococcus maripaludis [Lin 2003]
- 40-70 °C (40°C: about 50% of maximal activity, 70°C: about 45% of maximal activity); Methanosarcina barkeri [Bock 1996b]
- 43-71 °C (43°C: about 55% of maximal activity, 71°C: about 5% of maximal activity); Methanosarcina barkeri [Bock 1996a]
- 80-110 °C (80°C: 45% of maximal activity, 110°C: 95% of maximal activity, enzyme Ape2126/2128); Aeropyrum pernix [Nishizawa 2005]

Thermal stability:
- 55 °C (1 h, stable); Giardia intestinalis [Townson 1996]
- 70 °C (8 h, anoxic conditions, 50% loss of activity); Hydrogenobacter thermophilus [Yoon 1997]
- 75 °C (30 min, anoxic conditions, more than 80% residual activity after heating); Hydrogenobacter thermophilus [Yoon 1997]
- 80 °C (20 min, stable, enzyme Ape2126/2128); Aeropyrum pernix [Nishizawa 2005]
- 80 °C (50% loss of activity after 23 min); Pyrococcus furiosus [Blamey 1993]
- 80 °C (half-life 15 h); Thermotoga maritima [Blamey 1994]
- 80 °C (half-life of pyruvate decarboxylase activity 2 h, of pyruvate ferredoxin oxidoreductase activity 3 h); Pseudothermotoga hypogea [Eram 2015]
- 85 °C (the recombinantly expressed, purified and reconstituted delta subunit is stable for 2 h); Pyrococcus furiosus [Menon 1998]
- 90 °C (50% loss of activity after 18 min); Pyrococcus furiosus [Blamey 1993]
- 90 °C (60 min, in the presence of 2 M KCl, 50% loss of activity. In absence of salt 50% loss of activity after 50 min); Archaeoglobus fulgidus [Kunow 1995]

Stability:
- following dialysis, the enzyme is very unstable in the absence of glycerol or ethylene glycol, thiamine diphosphate and MgCl2 also help to maintain activity; Methanococcus maripaludis [Lin 2003]
- purified enzyme, stored for one year under liquid N2, no loss of activity if thawed anaerobically; Pyrococcus furiosus [Blamey 1993]
- the enzyme is extremely oxygen sensitive, losing 90% of its activity upon exposure to air for 1 h at 0°C; Methanosarcina barkeri [Bock 1996a]
- the operational stability of the enzyme in alginate hydrogels retains over 68% initial activity after 10 repeated cycles; Citrobacter sp. [Takenaka 2017]

Storage:
- -20°C, 3 weeks, anaerobic conditions, no loss of activity of the partially purified enzyme; Methanococcus maripaludis [Lin 2003]
- -20°C, under N2, after addition of 20% (v/v) glycerol to each fraction, the enzyme activity remains nearly constant for several weeks; Methanosarcina barkeri [Bock 1996a]
- -70°C, anaerobically in presence of CoASH, thiamine diphosphate anfd Mg2+, enzyme concentration below 0.02 mg/ml, stable for months; Giardia intestinalis [Townson 1996]
- 2°C, 2 weeks, anaerobic conditions, no loss of activity; Methanococcus maripaludis [Lin 2003]
- 4°C, 172 days, 70% residual activity; Thermoanaerobacter kivui [Katsyv 2021]
- 4°C, storage results in a loss of 80% of the activity within 8 days; Methanosarcina barkeri [Bock 1996a]

Oxidation stability:
- 25°C, half-life in presence of air 70 min; Thermotoga maritima [Blamey 1994]
- activity is rapidly lost under aerobic conditions; Thermococcus kodakarensis [Nisa 2020]
- both pyruvate decarboxylase and pyruvate ferredoxin oxidoreductase activity are extremely oxygen sensitive, 50% loss of activity upon exposure to air at room temperature within 15 min; Thermotoga maritima, Pseudothermotoga hypogea [Eram 2015]
- oxygen-sensitive enzyme, the t1/2 for the enzyme activity in 50 mM Tris-HCl, pH 7.8 containing 2 mM sodium dithionite and 2 mM DTT is approximately 30 min; Thermococcus guaymasensis [Eram 2014]
- the enzyme is efficiently protected when cells are exposed to air or H2O2; Desulfovibrio vulgaris [Pieulle 2011]
- the enzyme is extremely oxygen sensitive, losing 90% of its activity upon exposure to air for 1 h at 0°C; Methanosarcina barkeri [Bock 1996b]
- the enzyme is inactivated by O2. Less than 50% of the original activity remains when the protein (0.23 mg/ml in 50 mM Tris/HCl pH 7.5) is exposed to air for 80 min at 25°C. Attempts to reactivate the enzyme by anoxic incubation in the presence of 2 mM dithiothreitol fail; Archaeoglobus fulgidus [Kunow 1995]
- the enzyme is inactivated by oxygen, which makes it difficult to purify the enzyme under oxic conditions. The enzyme can be stabilized when 0.1% Triton X-100 is added to the purification buffers; Hydrogenobacter thermophilus [Yoon 1997]
- the enzyme is very sensitive to O2. Following incubation in air at 2°C for 40 min, about 60% of enzyme activity is lost. The half-life is 5.2 min when the purified enzyme is exposed to air in an ice bath. After inactivation of the purified enzyme by oxygen, activity is not restored byreplacing the oxygen with nitrogen and adding 0.01 mM dithionite no activity is lost after dialysis of extract in a basic buffer containing 20 mM potassium Tricine, pH 8.6, 5 mM MgCl2, 0.5 mM dithiothreitol, 0.1 mM thiamine diphosphate, and 10% glycerol; Methanococcus maripaludis [Lin 2003]
- the enzyme shows high O2-sensitivity; Citrobacter sp. [Takenaka 2017]
- when the recombinant enzyme (in 50 mM Tricine, pH 8.0) is exposed to air for 1 h on ice, a drastic loss of activity is observed; Chlamydomonas reinhardtii [van Lis 2013]

Crystal structure:
- determination of reduction midpoint potentials from 10 to 85°C. The enzyme exhibits two voltammetric waves with peaks at -280 and -403 mV at room temperature, indicating multiple redox centers, and a single wave at -420 mV at 85°C. Ferredoxin displays a single linear temperature-dependent voltammetric wave at -280 mV at room temperature and -327 mV at 85°C; Thermococcus celer [Smith 2001]
- native structure, those of lactyl-TPP and acetyl-TPP reaction intermediates, and with CoA bound. CoA binds to domain III and CoA binding and domain III movement drive electron transfer from the TPP, which is coordinated by domains I and IV, into the domain V [4Fe-4S] clusters; Moorella thermoacetica [Chen 2018]

Cloning:
- expressed in Escherichia coli BL21 cells; Giardia intestinalis [Emelyanov 2011]
- expressed in Escherichia coli BL21(DE3) cells; Chlamydomonas reinhardtii, Trichomonas vaginalis [Noth 2013, Meza-Cervantez 2011, van Lis 2013]
- expression in Escherichia coli; Hydrogenobacter thermophilus, Desulfocurvibacter africanus [Ikeda 2006, Witt 2019]
- expression in Escherichia coli, enzyme Ape2126/2128; Aeropyrum pernix [Nishizawa 2005]
- the gene encoding the delta-subunit is expressed in Escherichia coli; Pyrococcus furiosus [Menon 1998]

Purification:
- DE52 column chromatography, DEAE-cellulose column chromatography, and Sephadex G25 gel filtration; Giardia intestinalis [Leitsch 2011]
- enzyme Ape2126/2128; Aeropyrum pernix [Nishizawa 2005]
- gel filtration; Giardia intestinalis [Emelyanov 2011]
- Ni-NTA column chromatography; Chlamydomonas reinhardtii, Trichomonas vaginalis [Noth 2013, Meza-Cervantez 2011]
- nickel affinity column chromatography; Chlamydomonas reinhardtii [van Lis 2013]
- purifiaction using Q-sepharose, hydroxyapatite, blue sepharose and sephacryl; Thermococcus kodakarensis [Nisa 2020]
- purification from cells grown on glucose; Thermoanaerobacter kivui [Katsyv 2021]
- purification under strictly unaerobic conditions; Thermotoga maritima [Blamey 1994]
- purified enzyme shos a brownish colour characteristic of iron-sulfur containing proteins; Thermotoga maritima [Eram 2015]
- purified enzyme shows a brownish colour characteristic of iron-sulfur containing proteins; Pseudothermotoga hypogea [Eram 2015]
- Q-Sepharose column chromatography, phenyl Sepharose column chromatography, and Superdex 200 gel filtration; Citrobacter sp. [Takenaka 2017]
- recombinantly expressed delta subunit is purified after reconstitution with iron and sulfide. The reconstituted delta-subunit is monomeric with a mass of 11879 Da as determined by mass spectrometry. The purified and reconstituted delta subunit contains 8 Fe mol/mol and remains intact when incubated at 85 °C for 2 h; Pyrococcus furiosus [Menon 1998]

Application:
- analysis (biochemical assay for activity, low-potential electrons are introduced by photochemical reduction of EDTA/deazaflavin and the generated pyruvate is trapped by chemical derivatization with semicarbazide. The product of CO2 fixation can be detected as pyruvate semicarbazone by HPLC-MS); Desulfocurvibacter africanus [Witt 2019]
- biofuel production (proteome analysis as well as enzyme assays performed in cell-free extracts demonstrates that glycerol is degraded via glyceraldehyde-3-phosphate, which is further metabolized through the lower part of glycolysis leading to formation of mainly ethanol and hydrogen. Fermentation of glycerol to ethanol and hydrogen by this bacterium represents a remarkable option to add value to the biodiesel industries by utilization of surplus glycerol); Anaerobium acetethylicum [Patil 2017]
- biotechnology (pyruvate:ferredoxin oxidoreductase PFR1 and [Fe-Fe]-hydrogenase HYDA1 of Chlamydomonas can be coupled for pyruvate-dependent H2 production); Chlamydomonas reinhardtii [Noth 2013]
- synthesis (engineering of Thermoanaerobacterium saccharolyticum to produce ethanol at high yield. Knockout of genes involved in organic acid formation (acetate kinase, phosphate acetyltransferase, and L-lactate dehydrogenase) results in a strain able to produce ethanol as the only detectable organic product and substantial changes in electron flow relative to the wild type. Ethanol formation in the engineered strain ALK2 utilizes pyruvate:ferredoxin oxidoreductase with electrons transferred from ferredoxin to NAD(P). The homoethanologenic phenotype is stable for more than 150 generations in continuous culture. The growth rate of strain ALK2 is similar to the wild-type strain, with a reduction in cell yield proportional to the decreased ATP availability resulting from acetate kinase inactivation. Glucose and xylose are coutilized and utilization of mannose and arabinose commences before glucose and xylose are exhausted. Using strain ALK2 in simultaneous hydrolysis and fermentation experiments at 50°C allows a 2.5fold reduction in cellulase loading compared with using Saccharomyces cerevisiae at 37°C. The maximum ethanol titer produced by strain ALK2 is 37 g/liter); Thermoanaerobacterium saccharolyticum [Shaw 2008]
- synthesis (homologous protein production in Thermoacetobacter kivui by cloning and expression in Thermoacetobacter kivui. The encoded protein containing a genetically engineered His-tag is purified in only two steps to apparent homogeneity, and has the same properties as the native); Thermoanaerobacter kivui [Katsyv 2021]

References:
[Yoon 1997] Yoon, K.S.; Ishii, M.; Kodama, T.; Igarashi, Y. Purification and characterization of pyruvate:ferredoxin oxidoreductase from Hydrogenobacter thermophilus TK-6 (1997), Arch. Microbiol., 167, 275-279.
[Blamey 1993] Blamey, J.M.; Adams, M.W.W. Purification and characterization of pyruvate ferredoxin oxidoreductase from the hyperthermophilic archaeon Pyrococcus furiosus (1993), Biochim. Biophys. Acta, 1161, 19-27.
[Townson 1996] Townson, S.M.; Upcroft, J.A.; Upcroft, P. Characterization and purification of pyruvate:ferredoxin oxidoreductase from Giardia duodenalis (1996), Mol. Biochem. Parasitol., 79, 183-193.
[Bock 1996a] Bock, A.K.; Kunow, J.; Glasemacher, J.; Schönheit, P. Catalytic properties, molecular composition and sequence alignment of pyruvate:ferredoxin oxidoreductase from the methanogenic archaeon Methanosarcina barkeri (strain Fusaro) (1996), Eur. J. Biochem., 237, 35-44.
[Kunow 1995] Kunow, J.; Linder, D.; Thauer, R.K. Pyruvate:ferredoxin oxidoreductase from the sulfate-reducing Archaeoglobus fulgidus: molecular composition, catalytic properties, and sequence alignments (1995), Arch. Microbiol., 163, 21-28.
[Lin 2003] Lin, W.C.; Yang, Y.L.; Whitman, W.B. The anabolic pyruvate oxidoreductase from Methanococcus maripaludis (2003), Arch. Microbiol., 179, 444-456.
[Ikeda 2006] Ikeda, T.; Ochiai, T.; Morita, S.; Nishiyama, A.; Yamada, E.; Arai, H.; Ishii, M.; Igarashi, Y. Anabolic five subunit-type pyruvate:ferredoxin oxidoreductase from Hydrogenobacter thermophilus TK-6 (2006), Biochem. Biophys. Res. Commun., 340, 76-82.
[Nishizawa 2005] Nishizawa, Y.; Yabuki, T.; Fukuda, E.; Wakagi, T. Gene expression and characterization of two 2-oxoacid:ferredoxin oxidoreductases from Aeropyrum pernix K1 (2005), FEBS Lett., 579, 2319-2322.
[Vornolt 1995] Vornolt, J.; Kunow, J.; Stetter, K.; Thauer, R. Enzymes and coenzymes of the carbon monoxide dehydrogenase pathway for autotrophic CO2 fixation in Archaeoglobus lithotrophicus and the lack of carbon monoxide dehydrogenase in the heterotrophic A. profundus (1995), Arch. Microbiol., 163, 112-118.
[Labes 2001] Labes, A.; Schoenheit, P. Sugar utilization in the hyperthermophilic, sulfate-reducing archaeon Archaeoglobus fulgidus strain 7324: starch degradation to acetate and CO2 via a modified Embden-Meyerhof pathway and acetyl-CoA synthetase (ADP-forming) (2001), Arch. Microbiol., 176, 329-338.
[Menon 1998] Menon, A.L.; Hendrix, H.; Hutchins, A.; Verhagen, M.F.; Adams, M.W. The delta-subunit of pyruvate ferredoxin oxidoreductase from Pyrococcus furiosus is a redox-active, iron-sulfur protein: evidence for an ancestral relationship with 8Fe-type ferredoxins (1998), Biochemistry, 37, 12838-12846.
[Ma 1997] Ma, K.; Hutchins, A.; Sung, S.J.; Adams, M.W. Pyruvate ferredoxin oxidoreductase from the hyperthermophilic archaeon, Pyrococcus furiosus, functions as a CoA-dependent pyruvate decarboxylase (1997), Proc. Natl. Acad. Sci. USA, 94, 9608-9613.
[Leitsch 2011] Leitsch, D.; Burgess, A.G.; Dunn, L.A.; Krauer, K.G.; Tan, K.; Duchene, M.; Upcroft, P.; Eckmann, L.; Upcroft, J.A. Pyruvate:ferredoxin oxidoreductase and thioredoxin reductase are involved in 5-nitroimidazole activation while flavin metabolism is linked to 5-nitroimidazole resistance in Giardia lamblia (2011), J. Antimicrob. Chemother., 66, 1756-1765.
[Pieulle 2011] Pieulle, L.; Stocker, P.; Vinay, M.; Nouailler, M.; Vita, N.; Brasseur, G.; Garcin, E.; Sebban-Kreuzer, C.; Dolla, A. Study of the thiol/disulfide redox systems of the anaerobe Desulfovibrio vulgaris points out pyruvate:ferredoxin oxidoreductase as a new target for thioredoxin 1 (2011), J. Biol. Chem., 286, 7812-7821.
[Noth 2013] Noth, J.; Krawietz, D.; Hemschemeier, A.; Happe, T. Pyruvate:ferredoxin oxidoreductase is coupled to light-independent hydrogen production in Chlamydomonas reinhardtii (2013), J. Biol. Chem., 288, 4368-4377.
[Emelyanov 2011] Emelyanov, V.V.; Goldberg, A.V. Fermentation enzymes of Giardia intestinalis, pyruvate:ferredoxin oxidoreductase and hydrogenase, do not localize to its mitosomes (2011), Microbiology, 157, 1602-1611.
[Meza-Cervantez 2011] Meza-Cervantez, P.; Gonzalez-Robles, A.; Cardenas-Guerra, R.E.; Ortega-Lopez, J.; Saavedra, E.; Pineda, E.; Arroyo, R. Pyruvate:ferredoxin oxidoreductase (PFO) is a surface-associated cell-binding protein in Trichomonas vaginalis and is involved in trichomonal adherence to host cells (2011), Microbiology, 157, 3469-3482.
[van Lis 2013] van Lis, R.; Baffert, C.; Coute, Y.; Nitschke, W.; Atteia, A. Chlamydomonas reinhardtii chloroplasts contain a homodimeric pyruvate:ferredoxin oxidoreductase that functions with FDX1 (2013), Plant Physiol., 161, 57-71.
[Eram 2014] Eram, M.S.; Oduaran, E.; Ma, K.. The bifunctional pyruvate decarboxylase/pyruvate ferredoxin oxidoreductase from Thermococcus guaymasensis (2014), Archaea, 2014, 349379.
[Blamey 1994] Blamey, J.M.; Adams, M.W. Characterization of an ancestral type of pyruvate ferredoxin oxidoreductase from the hyperthermophilic bacterium, Thermotoga maritima (1994), Biochemistry, 33, 1000-1007.
[Smith 1994] Smith, E.T.; Blamey, J.M.; Adams, M.W. Pyruvate ferredoxin oxidoreductases of the hyperthermophilic archaeon, Pyrococcus furiosus, and the hyperthermophilic bacterium, Thermotoga maritima, have different catalytic mechanisms (1994), Biochemistry, 33, 1008-1016.
[Eram 2015] Eram, M.S.; Wong, A.; Oduaran, E.; Ma, K. Molecular and biochemical characterization of bifunctional pyruvate decarboxylases and pyruvate ferredoxin oxidoreductases from Thermotoga maritima and Thermotoga hypogea (2015), J. Biochem., 158, 459-466.
[Smith 2001] Smith, E.T.; Odom, L.D.; Awramko, J.A.; Chiong, M.; Blamey, J. Direct electrochemical characterization of hyperthermophilic Thermococcus celer metalloenzymes involved in hydrogen production from pyruvate (2001), J. Biol. Inorg. Chem., 6, 227-231.
[Shaw 2008] Shaw, A.J.; Podkaminer, K.K.; Desai, S.G.; Bardsley, J.S.; Rogers, S.R.; Thorne, P.G.; Hogsett, D.A.; Lynd, L.R. Metabolic engineering of a thermophilic bacterium to produce ethanol at high yield (2008), Proc. Natl. Acad. Sci. USA, 105, 13769-13774.
[Takenaka 2017] Takenaka, M.; Yoon, K.S.; Matsumoto, T.; Ogo, S. Acetyl-CoA production by encapsulated pyruvate ferredoxin oxidoreductase in alginate hydrogels (2017), Biores. Technol., 227, 279-285.
[Song 2016] Song, H.O. Influence of 120 kDa pyruvate:ferredoxin oxidoreductase on pathogenicity of Trichomonas vaginalis (2016), Korean J. Parasitol., 54, 71-74.
[Kushkevych 2015] Kushkevych, I.V. Kinetic properties of pyruvate ferredoxin oxidoreductase of intestinal sulfate-reducing bacteria Desulfovibrio piger Vib-7 and Desulfomicrobium sp. Rod-9 (2015), Pol. J. Microbiol., 64, 107-114.
[Bock 1996b] Bock, A.; Kunow, J.; Glasemacher, J.; Schönheit, P. Catalytic properties, molecular composition and sequence alignments of pyruvate ferredoxin oxidoreductase from the methanogenic archaeon Methanosarcina barkeri (strain Fusaro) (1996), Eur. J. Biochem., 237, 35-44 .
[Patil 2017] Patil, Y.; Junghare, M.; Müller, N. Fermentation of glycerol by Anaerobium acetethylicum and its potential use in biofuel production (2017), Microb. Biotechnol., 10, 203-217 .
[Witt 2019] Witt, A.; Pozzi, R.; Diesch, S.; Haedicke, O.; Grammel, H. New light on ancient enzymes - in vitro CO2 fixation by pyruvate synthase of Desulfovibrio africanus and Sulfolobus acidocaldarius (2019), FEBS J., 286, 4494-4508 .
[Katsyv 2021] Katsyv, A.; Schoelmerich, M.C.; Basen, M.; Mueller, V. The pyruvate ferredoxin oxidoreductase of the thermophilic acetogen, Thermoanaerobacter kivui (2021), FEBS open bio, 11, 1332-1342 .
[Nisa 2020] Nisa, K.; Ashraf, S.; Siddiqui, M.; Taj, N.; Habib-Ur-Rehma, H.; Bano, A.; Rashid, N. Purification and characterization of a thermostable pyruvate ferredoxin oxidoreductase/pyruvate decarboxylase from Thermococcus kodakaraensis (2020), Pak. J. Zool., 52, 1149-1156 .
[Chen 2018] Chen, P.Y.; Aman, H.; Can, M.; Ragsdale, S.W.; Drennan, C.L. Binding site for coenzyme A revealed in the structure of pyruvate ferredoxin oxidoreductase from Moorella thermoacetica (2018), Proc. Natl. Acad. Sci. USA, 115, 3846-3851 .